Mechanism of oestrogen action
Is oestrogen an important player in melanoma progression?. Marcelina E. Janik, et al. Contemp Oncol (Pozn). 2014;18(5):302-306. PMC4248054, F1

The mechanism of oestrogen action. The binding of E2 to the classical ERα or ERβ receptors leads to transcription of hormone-dependent genes. The third possible ER, GPER, is a membrane receptor, which is suggested to be responsible for non-genomic E2 action. Activated GPER triggers the clustering of α5β1 integrins, which in turn leads to the assembly of fibronectin matrix. Oestrogen action via GPER is enhanced by the presence of the IGFR-ligand complex, which results in stimulation of the GPER gene transcription. The GPER activation promotes also transactivation of EGFR, resulting in activation of signalling pathway, also leading to GPER gene transcription. Another possible way of E2 action is through hERα-36/-46, which are shorter isoforms of ERα localised in plasma membrane. Their function is not yet fully understood

Candidate Homo sapiens genes, from OCR of the figure and alias matching: HBEGF, EGFR, SRC
